Reaction: NAD+ + D-Xylose <-> NADH + H+ + D-Xylonolactone (SABIO-RK)
Pathways: Metabolic pathways; Pentose and Glucuronate interconversions
KEGG Reaction: R01429
MetaNetX Reaction: MNXR132630

Arthrobacter nicotinovorans: D-xylose 1-dehydrogenase (EC 1.1.1.175).
  - NAD+ + D-Xylose => NADH + H+ + D-Xylonolactone; recombinant; pH 7.8, 28 °C; kcat/Km(NAD+) 298 M^-1 s^-1, concentration(unknown compound) 0.005 mg/ml, Km(NAD+) 0.00503 ± 0.0002 M, kcat 1.5 ± 0.2 s^-1, concentration(NAD+) 1e-07 to 0.1 M, concentration(D-Xylose) 0.02 M
Azospirillum brasilense: L-arabinose 1-dehydrogenase [NAD(P)+] (EC 1.1.1.376), araA (Q53TZ2). Source: Cloning, expression, and characterization of bacterial L-arabinose 1-dehydrogenase involved in an alternative pathway of L-arabinose metabolism (PMID 16326697).
  - D-Xylose + NAD+ => NADH + H+ + D-Xylonolactone; rate law Michaelis-Menten; pH 9, 30 °C; kcat 4 ± 0.6667 s^-1, Km(D-Xylose) 0.21 ± 0.049 M, Vmax 8.834e-05 ± 3.333e-06 katal g^-1, kcat/Km(D-Xylose) 19.33 ± 1.167 M^-1 s^-1, concentration(D-Xylose) 0.1 to 1 M, concentration(NAD+) 0.001 M
Bacillus subtilis: inositol 2-dehydrogenase (EC 1.1.1.18), iolG (P26935). Source: Purification and properties of Bacillus subtilis inositol dehydrogenase (PMID 112095).
  - NAD+ + D-Xylose => NADH + H+ + D-Xylonolactone; pH 9, 25 °C; Vmax 0.0001117 ± 1e-05 mol s^-1 g^-1, concentration(NAD+) 0.0005 M, Km(D-Xylose) 0.19 ± 0.022 M, concentration(unknown compound) 0.005 mg/ml
  - NAD+ + D-Xylose => NADH + D-Xylonolactone + H+; pH 9, 25 °C; concentration(D-Xylose) 0.2 M, Vmax 0.0001633 ± 8.333e-07 mol s^-1 g^-1, concentration(unknown compound) 0.005 mg/ml, Km(NAD+) 0.00029 ± 3e-05 M
Caulobacter vibrioides: D-xylose 1-dehydrogenase (EC 1.1.1.175), xylB (B8H1Z0). Source: Genetic analysis of a novel pathway for D-xylose metabolism in Caulobacter crescentus (PMID 17172333).
  - D-Xylose + NAD+ => H+ + D-Xylonolactone + NADH; recombinant; pH 8; concentration(D-Xylose) 0.0001 to 0.5 M, Km(D-Xylose) 0.00076 M, Vmax 0.0004583 mol s^-1 g^-1, concentration(NAD+) 0.004 M
Halobacterium volcanii: D-xylose 1-dehydrogenase (NADP+) (EC 1.1.1.179).
  - D-Xylose + NAD+ => H+ + NADH + D-Xylonolactone; rate law Michaelis-Menten; recombinant; pH 8.3, 42 °C; concentration(D-Xylose) 0.02 M, Km(NAD+) 0.00036 ± 2.2e-05 M, concentration(NAD+) 0 to 0.005 M
Oncorhynchus mykiss: glucose 1-dehydrogenase (EC 1.1.1.47). Source: Glucose (hexose 6-phosphate) dehydrogenase in liver of rainbow trout (PMID 4397856).
  - D-Xylose + NAD+ => D-Xylonolactone + NADH; tissue liver; pH 10, 25 °C; specific enz. activity 1.25e-07 katal l^-1, Km(D-Xylose) 0.07 M, concentration(NAD+) 0.001 M
  - NAD+ + D-Xylose => H+ + D-Xylonolactone + NADH; tissue liver; pH 7.5, 25 °C; Km(D-Xylose) 0.08 M, concentration(NAD+) 0.001 M, specific enz. activity 1.25e-07 katal l^-1
Sulfolobus solfataricus: glucose 1-dehydrogenase (EC 1.1.1.47), gdh (O93715). Source: Glucose dehydrogenase from the thermoacidophilic archaebacterium Sulfolobus solfataricus (PMID 3827812).
  - NAD+ + D-Xylose => D-Xylonolactone + NADH; rate law Michaelis-Menten; pH 8, 70 °C; Km(D-Xylose) 0.068 M, concentration(D-Xylose) 0 to 0.04 M, specific enz. activity 0.00143 mol s^-1 g^-1, concentration(NAD+) 0.005 M
  - NAD+ + D-Xylose => D-Xylonolactone + NADH; rate law Michaelis-Menten; pH 8, 70 °C; concentration(NAD+) 0 to 0.005 M, concentration(D-Xylose) 0.025 M, Km(NAD+) 0.0012 M, specific enz. activity 0.00143 mol s^-1 g^-1
Sus scrofa: glucose 1-dehydrogenase (EC 1.1.1.47). Source: A kinetic study of pig liver glucose dehydrogenase (PMID 8012).
  - NAD+ + D-Xylose => NADH + D-Xylonolactone + H+; tissue liver; rate law Ordered Bi Bi; pH 10, 30 °C; Km(D-Xylose) 0.03 ± 0.001 M, concentration(unknown compound) 8.1e-08 M, Kd(NAD+) 1.3e-05 ± 1e-06 M, Km(NAD+) 1.9e-05 ± 1e-06 M, Vmax 7.167e-11 ± 1.333e-11 M s^-1, concentration(D-Xylose) 0.0083 to 0.1 M, concentration(NAD+) 1.025e-05 to 5.2e-05 M
  - D-Xylose + NAD+ => H+ + NADH + D-Xylonolactone; tissue liver; rate law Noncompetitive product inhibition; pH 10, 30 °C; Km(NAD+) 1.9e-05 ± 1e-06 M, Kd(NAD+) 1.3e-05 ± 1e-06 M, concentration(NADH) 3e-05 to 0.00012 M, Vmax 7.167e-11 ± 1.333e-11 M s^-1, concentration(D-Xylose) 0.0167 to 0.1 M, concentration(unknown compound) 8.1e-08 M, Km(D-Xylose) 0.03 ± 0.001 M, Ki(NADH) 4.2e-05 to 5.8e-05 M, concentration(NAD+) 4.1e-05 M
  - D-Xylose + NAD+ => NADH + H+ + D-Xylonolactone; tissue liver; rate law Competitive product inhibition; pH 10, 30 °C; Km(NAD+) 1.9e-05 ± 1e-06 M, Km(D-Xylose) 0.03 ± 0.001 M, concentration(unknown compound) 8.1e-08 M, Kd(NAD+) 1.3e-05 ± 1e-06 M, concentration(NAD+) 1.025e-05 to 8.2e-05 M, Vmax 7.167e-11 ± 1.333e-11 M s^-1, concentration(NADH) 1.5e-05 to 6e-05 M, Ki(NADH) 4.6e-05 M, concentration(D-Xylose) 0.067 M